an N(4)-{beta-D-GlcNAc-(1->2)-alpha-D-Man-(1->3)-[beta-D-GlcNAc-(1->2)-alpha-D-Man-(1->6)]-beta-D-Man-(1->4)-beta-D-GlcNAc-(1->4)-[alpha-L-Fuc-(1->6)]-beta-D-GlcNAc}-L-asparaginyl-[protein] + UDP-alpha-D-galactose = an N(4)-{beta-D-Gal-(1->4)-beta-D-GlcNAc-(1->2)-alpha-D-Man-(1->3)-[beta-D-GlcNAc-(1->2)-alpha-D-Man-(1->6)]-beta-D-Man-(1->4)-beta-D-GlcNAc-(1->4)-[alpha-L-Fuc-(1->6)]-beta-D-GlcNAc}-L-asparaginyl-[protein] + UDP + H(+)
Rhea reaction RHEA:83959

Left side:
- an N(4)-{beta-D-GlcNAc-(1->2)-alpha-D-Man-(1->3)-[beta-D-GlcNAc-(1->2)-alpha-D-Man-(1->6)]-beta-D-Man-(1->4)-beta-D-GlcNAc-(1->4)-[alpha-L-Fuc-(1->6)]-beta-D-GlcNAc}-L-asparaginyl-[protein]: GENERIC:13532; reactive part an N(4)-{beta-D-GlcNAc-(1->2)-alpha-D-Man-(1->3)-[beta-D-GlcNAc-(1->2)-alpha-D-Man-(1->6)]-beta-D-Man-(1->4)-beta-D-GlcNAc-(1->4)-[alpha-L-Fuc-(1->6)]-beta-D-GlcNAc}-L-Asn residue (CHEBI:137207)
- UDP-alpha-D-galactose [UDP-α-D-galactose(2−)]: CHEBI:66914; formula C15H22N2O17P2, charge -2; SMILES O=c1ccn([C@@H]2O[C@H](COP(=O)([O-])OP(=O)([O-])O[C@H]3O[C@H](CO)[C@H](O)[C@H](O)[C@H]3O)[C@@H](O)[C@H]2O)c(=O)[nH]1
Right side:
- an N(4)-{beta-D-Gal-(1->4)-beta-D-GlcNAc-(1->2)-alpha-D-Man-(1->3)-[beta-D-GlcNAc-(1->2)-alpha-D-Man-(1->6)]-beta-D-Man-(1->4)-beta-D-GlcNAc-(1->4)-[alpha-L-Fuc-(1->6)]-beta-D-GlcNAc}-L-asparaginyl-[protein]: GENERIC:20253; reactive part an N(4)-{beta-D-Gal-(1->4)-beta-D-GlcNAc-(1->2)-alpha-D-Man-(1->3)-[beta-D-GlcNAc-(1->2)-alpha-D-Man-(1->6)]-beta-D-Man-(1->4)-beta-D-GlcNAc-(1->4)-[alpha-L-Fuc-(1->6)]-beta-D-GlcNAc}-L-Asn residue (CHEBI:233510)
- UDP [UDP(3−)]: CHEBI:58223; formula C9H11N2O12P2, charge -3; SMILES O=c1ccn([C@@H]2O[C@H](COP(=O)([O-])OP(=O)([O-])[O-])[C@@H](O)[C@H]2O)c(=O)[nH]1
- H(+) [hydron]: CHEBI:15378; formula H, charge 1; SMILES [H+]
Reaction SMILES (left to right): *N[C@@H](CC(=O)N[C@@H]1O[C@H](CO[C@]2([H])O[C@@H](C)[C@@H](O)[C@@H](O)[C@@H]2O)[C@@H](O[C@@H]2O[C@H](CO)[C@@H](O[C@@H]3O[C@H](CO[C@H]4O[C@H](CO)[C@@H](O)[C@H](O)[C@@H]4O[C@@H]4O[C@H](CO)[C@@H](O)[C@H](O)[C@H]4NC(C)=O)[C@@H](O)[C@H](O[C@H]4O[C@H](CO)[C@@H](O)[C@H](O)[C@@H]4O[C@@H]4O[C@H](CO)[C@@H](O)[C@H](O)[C@H]4NC(C)=O)[C@@H]3O)[C@H](O)[C@H]2NC(C)=O)[C@H](O)[C@H]1NC(C)=O)C(*)=O.O=C1C=CN([C@@H]2O[C@H](COP(=O)([O-])OP(=O)([O-])O[C@H]3O[C@H](CO)[C@H](O)[C@H](O)[C@H]3O)[C@@H](O)[C@H]2O)C(=O)N1>>*N[C@@H](CC(=O)N[C@@H]1O[C@H](CO[C@]2([H])O[C@@H](C)[C@@H](O)[C@@H](O)[C@@H]2O)[C@@H](O[C@@H]2O[C@H](CO)[C@@H](O[C@@H]3O[C@H](CO[C@H]4O[C@H](CO)[C@@H](O)[C@H](O)[C@@H]4O[C@@H]4O[C@H](CO)[C@@H](O)[C@H](O)[C@H]4NC(C)=O)[C@@H](O)[C@H](O[C@H]4O[C@H](CO)[C@@H](O)[C@H](O)[C@@H]4O[C@@H]4O[C@H](CO)[C@@H](O[C@@H]5O[C@H](CO)[C@H](O)[C@H](O)[C@H]5O)[C@H](O)[C@H]4NC(C)=O)[C@@H]3O)[C@H](O)[C@H]2NC(C)=O)[C@H](O)[C@H]1NC(C)=O)C(*)=O.O=C1C=CN([C@@H]2O[C@H](COP(=O)([O-])OP(=O)([O-])[O-])[C@@H](O)[C@H]2O)C(=O)N1.[H+]
Status: approved, chemically balanced.

Enzymes curated in Swiss-Prot (4 proteins, 4 organisms):
- Homo sapiens (Human): B4GALT1, Beta-1,4-galactosyltransferase 1 (P15291; physiological direction left-to-right; experimental; PMID:29133956, PMID:38321209)
- Bos taurus (Bovine): B4GALT1, Beta-1,4-galactosyltransferase 1 (P08037; physiological direction left-to-right; by similarity)
- Mus musculus (Mouse): B4galt1, Beta-1,4-galactosyltransferase 1 (P15535; physiological direction left-to-right; by similarity)
- Rattus norvegicus (Rat): B4galt1, Beta-1,4-galactosyltransferase 1 (P80225; physiological direction left-to-right; by similarity)

Literature: PMID:29133956, PMID:38321209
